Organism: Azotobacter chroococcum mcd 1

Member: Hydrogenase maturation factor HypC, gene hypC, UniProt Q43951
  Function: Involved in the maturation of [NiFe] hydrogenases. Involved in the biosynthesis of the Fe(CN)(2)CO cofactor.
  Evidence for the pathway: by similarity
Member: Carbamoyltransferase HypF, gene hypF, UniProt Q43950, EC 6.2.-.-
  C-terminal L-cysteinyl-[HypE protein] + carbamoyl phosphate + ATP + H2O = C-terminal S-carboxamide-L-cysteinyl-[HypE protein] + AMP + phosphate + diphosphate + H(+) [RHEA:55636]
  Evidence for the pathway: by similarity

Pathway: [NiFe] hydrogenase maturation (protein modification) in Azotobacter chroococcum mcd 1.
